MNXR104564: Alpha-N-acetylgalactosaminide alpha-2,6-sialyltransferase 2

Reaction: CMP + a ganglioside GT1aalpha (d18:1(4E)) = CMP-N-acetyl-beta-neuraminate + N-acetylneuraminosyl-D-galactosyl-N-acetyl-D-galactosaminyl-(N-acetylneuraminosyl)-D-galactosyl-D-glucosylceramide dianion
Not balanced or not checked.
Compounds:
- CMP (MNXM1103302; chebi:60377), C9H12N3O8P, charge -2, SMILES NC1=NC(=O)N([C@@H]2O[C@H](COP(=O)([O-])[O-])[C@@H](O)[C@H]2O)C=C1
- a ganglioside GT1aalpha (d18:1(4E)) (MNXM147030; chebi:78571), C78H127N5O47*, charge -3, SMILES [*]C(=O)N[C@@H](CO[C@@H]1O[C@H](CO)[C@@H](O[C@@H]2O[C@H](CO)[C@H](O[C@@H]3O[C@H](CO[C@]4(C(=O)[O-])C[C@H](O)[C@@H](NC(C)=O)[C@H]([C@H](O)[C@H](O)CO)O4)[C@H](O)[C@H](O[C@@H]4O[C@H](CO)[C@H](O)[C@H](O[C@]5(C(=O)[O-])C[C@H](O)[C@@H](NC(C)=O)[C@H]([C@H](O)[C@H](O)CO)O5)[C@H]4O)[C@H]3NC(C)=O)[C@H](O[C@]3(C(=O)[O-])C[C@H](O)[C@@H](NC(C)=O)[C@H]([C@H](O)[C@H](O)CO)O3)[C@H]2O)[C@H](O)[C@H]1O)[C@H](O)/C=C/CCCCCCCCCCCCC
- CMP-N-acetyl-beta-neuraminate (MNXM1103953; chebi:57812), C20H29N4O16P, charge -2, SMILES CC(=O)N[C@H]1[C@H]([C@H](O)[C@H](O)CO)O[C@](OP(=O)([O-])OC[C@H]2O[C@@H](N3C=CC(N)=NC3=O)[C@H](O)[C@@H]2O)(C(=O)[O-])C[C@@H]1O
- N-acetylneuraminosyl-D-galactosyl-N-acetyl-D-galactosaminyl-(N-acetylneuraminosyl)-D-galactosyl-D-glucosylceramide dianion (MNXM163472; biggM:gd1a_cho)

The same reaction in each source database:
- BiGG ST6GALNAC25_cho (Alpha-N-acetylgalactosaminide alpha-2,6-sialyltransferase 2): H+ + CMP C9H12N3O8P + GT1aalpha = CMP-N-acetylneuraminate + N-acetylneuraminosyl-D-galactosyl-N-acetyl-D-galactosaminyl-(N-acetylneuraminosyl)-D-galactosyl-D-glucosylceramide dianion
